MFAP2 (Homo sapiens): relations recorded in Comparative Toxicogenomics Database
Gene-to-gene relations here were derived automatically, often by joining two papers through a shared chemical. They need not mean that one gene acts on the other.

MFAP2 has its expression controlled by FGF2 [PMID 37664457]; TGFB1 [PMID 30165855].
MFAP2 is affected by 17beta-estradiol [PMID 17404688, 30165855, 36828454]; 5-aza-2'-deoxycytidine [PMID 17145863]; 5-azacytidine [PMID 20823114]; 9-cis-retinoic acid [PMID 15982314]; Arsenic [PMID 31135185]; Bisphenol B [PMID 34186270]; Copper [PMID 20971185]; N-methyl-4-phenylpyridinium [PMID 24810058]; Resveratrol [PMID 23557933]; Selenium [PMID 19244175]; Vanadium [PMID 19000753]; Vitamin E [PMID 19244175]; acrylamide [PMID 32763439]; all-trans-4-oxoretinoic acid [PMID 15982314]; all-trans-retinoic acid [PMID 15982314]; arsenite(3-) [PMID 23974009]; benzo[a]pyrene [PMID 27901495]; benzo[e]pyrene [PMID 30157460]; bisphenol A [PMID 25181051, 27685785, 30951980, 31601247, 33243503, 34947998 and 1 more]; bisphenol F [PMID 34186270]; calcitriol [PMID 26485663]; dexamethasone [PMID 25047013]; doxorubicin [PMID 29803840]; isotretinoin [PMID 15982314, 20436886]; methapyrilene [PMID 30157460].
MFAP2 is affected by paracetamol [PMID 22230336]; pesticide [PMID 30248838]; progesterone [PMID 17404688]; silicon dioxide [PMID 25895662]; sulforaphane [PMID 31838189]; sunitinib [PMID 31533062]; temozolomide [PMID 31758290]; testosterone [PMID 33359661]; titanium dioxide [PMID 23825117]; valproic acid [PMID 23179753, 25979313, 27188386, 29154799]; zearalenone [PMID 36828454].